Lipoic Acid Metabolism (SMP0063466, PW064428)

Organism: Arabidopsis thaliana
Category: Metabolite Pathway / Metabolic

Description
Lipoic acid, also known as α-lipoic acid and thioctic acid, is an organosulfur (sulfur-containing) coenzyme. Lipoic acid is an essential cofactor of dehydrogenase enzymes involved in the oxidative decarboxylation of 2-oxoacids and the glycine cleavage (glycine decarboxylase) system. Lipoic acid is derived from the 8-carbon fatty acid, octanoic acid. In most eukaryotes, lipoic acid is synthesised in mitochondrion. However, in plants, the biosynthetic pathway is present in plastids in addition to mitochondria. Lipoic acid is made in animals normally, and is essential for aerobic metabolism. Lipoic acid metabolism starts by the precursor, Octanoyl-[acyl-carrier-protein], which is made via fatty acid biosynthesis. Octanoyl-[acp] can be catalyzed by either lipoyl synthase (LipA) or lipoyl(octanoyl) transferase (LipB), to produce lipoyl-[acp] or protein N6-(octanoyl)lysine respectively. Lastly, protein N6-(lipoyl)lysine is generated via synthesis of protein N6-(octanoyl)lysine by LipA, or via the transfer of a lysine group to lipoyl-[acp] by LipB.

Reactions and transport
1. 2 S-Adenosylmethionine + 2 a sulfur donor + Octanoyl-[acyl-carrier protein] => 2 L-Methionine + Lipoyl-ACP + 2 5'-Deoxyadenosine; catalysed by Lipoyl synthase, mitochondrial (LIP1); EC 2.8.1.8; in Mitochondrion
2. apoprotein + Lipoyl-ACP => Protein N6-(lipoyl)lysine + [ACP]; catalysed by Octanoyltransferase (LIP2); EC 2.3.1.181; in Mitochondrion
3. apoprotein + Octanoyl-[acyl-carrier protein] => [ACP] + Protein N6-(octanoyl)lysine; catalysed by Octanoyltransferase (LIP2); in Mitochondrion
4. 2 S-Adenosylmethionine + 2 a sulfur donor + Protein N6-(octanoyl)lysine => Protein N6-(lipoyl)lysine + 2 L-Methionine + 2 5'-Deoxyadenosine; catalysed by Lipoyl synthase, mitochondrial (LIP1); EC 2.8.1.8; in Mitochondrion

Linked pathways
Fatty acid biosynthesis via Octanoyl-[acyl-carrier protein]

Proteins
Lipoyl-ACP; [ACP]; Protein N6-(octanoyl)lysine; Protein N6-(lipoyl)lysine; Lipoyl synthase, mitochondrial (LIP1, Q9ZWT1); Octanoyltransferase (LIP2, Q9SXP7); apoprotein; a sulfur donor

Metabolites
5'-Deoxyadenosine; L-Methionine; Octanoyl-[acyl-carrier protein]; S-Adenosylmethionine

References
PMID 11427685, PMID 12062419, PMID 11130712, PMID 27862469, PMID 9808738, PMID 10617197